MNXR169575: reaction in the MetaNetX namespace

Reaction: (9Z)-octadecenoyl-sn-glycero-3-phosphate + H2O = (9Z-octadecenoyl)-glycerol + phosphate
Mass and charge balanced.
Compounds:
- (9Z)-octadecenoyl-sn-glycero-3-phosphate (MNXM149527; chebi:84973), C3H5O6P*2, charge -2, SMILES [*]OC[C@H](COP(=O)([O-])[O-])O[*]
- H2O (WATER; mnx:WATER), H2O, charge 0, SMILES [H]O[H]
- (9Z-octadecenoyl)-glycerol (MNXM62427; chebi:75937), C3H6O3*2, charge 0, SMILES [*]OCC(CO)O[*]
- phosphate (MNXM9; chebi:43474), HO4P, charge -2, SMILES [H]OP(=O)([O-])[O-]

The same reaction in each source database:
- Rhea 50884: (9Z)-octadecenoyl-sn-glycero-3-phosphate + H2O = (9Z-octadecenoyl)-glycerol + phosphate
